# Crassvirales DNA primase
KEGG ortholog K27330

## Functional classification
* KEGG Orthology (KO) > Not Included in Pathway or Brite > Unclassified: genetic information processing > Viral proteins
